Type: protein
Organism: Homo sapiens

Curated causal relations that act on it:
Ub:E2 (complex: E2 conjugating enzyme, Ubiquitin) up-regulates the activity of [this protein] by ubiquitination.
  Evidence (PMID 34199813; Homo sapiens): The ubiquitination process is mediated sequentially by three classes of enzymes consisting of a Ub-activating enzyme E1, a Ub-conjugating enzyme E2, and a Ub ligase E3. Ub is first activated by E1 in an adenosine 5′-triphosphate (ATP)-dependent manner t

Regulated entity: WDSUB1
Identifier: Q8N9V3
Protein name: WD repeat, SAM and U-box domain-containing protein 1